Feist2007_EcMetabol_flux1 (BioModels MODEL3023609334): Transport  Outer Membrane Porin (part 2 of 2)
Organism: Escherichia coli
247 reactions and 4 genes.

123. Glycine betaine transport via diffusion extracellular to periplasm
   Glycine betaine [extra_organism] <=> Glycine betaine [periplasm]
   Genes: phoE [b0241] or ompF [b0929] or ompN [b1377] or ompC [b2215]

124. Glycerol 2 phosphate transport via diffusion extracellular to periplasm
   Glycerol 2 phosphate [extra_organism] <=> Glycerol 2 phosphate [periplasm]
   Genes: phoE [b0241] or ompF [b0929] or ompN [b1377] or ompC [b2215]

125. Glycerol 3 phosphate transport via diffusion extracellular to periplasm
   Glycerol 3 phosphate [extra_organism] <=> Glycerol 3 phosphate [periplasm]
   Genes: phoE [b0241] or ompF [b0929] or ompN [b1377] or ompC [b2215]

126. D glycerate transport via diffusion extracellular to periplasm
   R Glycerate [extra_organism] <=> R Glycerate [periplasm]
   Genes: phoE [b0241] or ompF [b0929] or ompN [b1377] or ompC [b2215]

127. glycolate transport via diffusion extracellular to periplasm
   Glycolate [extra_organism] <=> Glycolate [periplasm]
   Genes: phoE [b0241] or ompF [b0929] or ompN [b1377] or ompC [b2215]

128. glycerol transport via diffusion extracellular to periplasm
   Glycerol [extra_organism] <=> Glycerol [periplasm]
   Genes: phoE [b0241] or ompF [b0929] or ompN [b1377] or ompC [b2215]

129. Glycine transport via diffusion extracellular to periplasm
   Glycine [extra_organism] <=> Glycine [periplasm]
   Genes: phoE [b0241] or ompF [b0929] or ompN [b1377] or ompC [b2215]

130. GMP transport via diffusion extracellular to periplasm
   GMP [extra_organism] <=> GMP [periplasm]
   Genes: phoE [b0241] or ompF [b0929] or ompN [b1377] or ompC [b2215]

131. guanosine transport via diffusion extracellular to periplasm
   Guanosine [extra_organism] <=> Guanosine [periplasm]
   Genes: phoE [b0241] or ompF [b0929] or ompN [b1377] or ompC [b2215]

132. glutathione ox transport via diffusion extracellular to periplasm
   Oxidized glutathione [extra_organism] <=> Oxidized glutathione [periplasm]
   Genes: phoE [b0241] or ompF [b0929] or ompN [b1377] or ompC [b2215]

133. glutathione transport via diffusion extracellular to periplasm
   Reduced glutathione [extra_organism] <=> Reduced glutathione [periplasm]
   Genes: phoE [b0241] or ompF [b0929] or ompN [b1377] or ompC [b2215]

134. GTP transport via diffusion extracellular to periplasm
   GTP [extra_organism] <=> GTP [periplasm]
   Genes: phoE [b0241] or ompF [b0929] or ompN [b1377] or ompC [b2215]

135. hydrogen peroxide transport via diffusion external
   Hydrogen peroxide [extra_organism] <=> Hydrogen peroxide [periplasm]
   Genes: phoE [b0241] or ompF [b0929] or ompN [b1377] or ompC [b2215]

136. h2s transport via diffusion extracellular to periplasm
   Hydrogen sulfide [extra_organism] <=> Hydrogen sulfide [periplasm]
   Genes: phoE [b0241] or ompF [b0929] or ompN [b1377] or ompC [b2215]

137. hydrogen transport via diffusion extracellular to periplasm
   H2 [extra_organism] <=> H2 [periplasm]
   Genes: phoE [b0241] or ompF [b0929] or ompN [b1377] or ompC [b2215]

138. 3 hydroxycinnamic acid transport via diffusion extracellular to periplasm
   3 hydroxycinnamic acid [extra_organism] <=> 3 hydroxycinnamic acid [periplasm]
   Genes: phoE [b0241] or ompF [b0929] or ompN [b1377] or ompC [b2215]

139. mercury Hg2 transport via diffusion extracellular to periplasm
   Hg2 [extra_organism] <=> Hg2 [periplasm]
   Genes: phoE [b0241] or ompF [b0929] or ompN [b1377] or ompC [b2215]

140. L histidine transport via diffusion extracellular to periplasm
   L Histidine [extra_organism] <=> L Histidine [periplasm]
   Genes: phoE [b0241] or ompF [b0929] or ompN [b1377] or ompC [b2215]

141. L homoserine transport via diffusion extracellular to periplasm
   L Homoserine [extra_organism] <=> L Homoserine [periplasm]
   Genes: phoE [b0241] or ompF [b0929] or ompN [b1377] or ompC [b2215]

142. 3 3 hydroxyphenyl propionate transport via diffusion extracellular to periplasm
   3 3 hydroxy phenyl propionate [extra_organism] <=> 3 3 hydroxy phenyl propionate [periplasm]
   Genes: phoE [b0241] or ompF [b0929] or ompN [b1377] or ompC [b2215]

143. Hexanoate transport via diffusion extracellular to periplasm
   Hexanoate n C60 [extra_organism] <=> Hexanoate n C60 [periplasm]
   Genes: phoE [b0241] or ompF [b0929] or ompN [b1377] or ompC [b2215]

144. Hypoxanthine transport via diffusion extracellular to periplasm
   Hypoxanthine [extra_organism] <=> Hypoxanthine [periplasm]
   Genes: phoE [b0241] or ompF [b0929] or ompN [b1377] or ompC [b2215]

145. proton transport via diffusion extracellular to periplasm
   H [extra_organism] <=> H [periplasm]
   Genes: ompF [b0929] or ompN [b1377] or ompC [b2215] or phoE [b0241]

146. L idonate transport via diffusion extracellular to periplasm
   L Idonate [extra_organism] <=> L Idonate [periplasm]
   Genes: phoE [b0241] or ompF [b0929] or ompN [b1377] or ompC [b2215]

147. L isoleucine transport via diffusion extracellular to periplasm
   L Isoleucine [extra_organism] <=> L Isoleucine [periplasm]
   Genes: phoE [b0241] or ompF [b0929] or ompN [b1377] or ompC [b2215]

148. IMP transport via diffusion extracellular to periplasm
   IMP [extra_organism] <=> IMP [periplasm]
   Genes: phoE [b0241] or ompF [b0929] or ompN [b1377] or ompC [b2215]

149. Indole transport via diffusion extracellular to periplasm
   Indole [extra_organism] <=> Indole [periplasm]
   Genes: phoE [b0241] or ompF [b0929] or ompN [b1377] or ompC [b2215]

150. inositol transport via diffusion extracellular to periplasm
   myo Inositol [extra_organism] <=> myo Inositol [periplasm]
   Genes: phoE [b0241] or ompF [b0929] or ompN [b1377] or ompC [b2215]

151. isethionate transport via diffusion extracellular to periplasm
   Isethionic acid [extra_organism] <=> Isethionic acid [periplasm]
   Genes: phoE [b0241] or ompF [b0929] or ompN [b1377] or ompC [b2215]

152. potassium transport via diffusion extracellular to periplasm
   potassium [extra_organism] <=> potassium [periplasm]
   Genes: phoE [b0241] or ompF [b0929] or ompN [b1377] or ompC [b2215]

153. Lactose transport via diffusion extracellular to periplasm
   Lactose [extra_organism] <=> Lactose [periplasm]
   Genes: phoE [b0241] or ompF [b0929] or ompN [b1377] or ompC [b2215]

154. L leucine transport via diffusion extracellular to periplasm
   L Leucine [extra_organism] <=> L Leucine [periplasm]
   Genes: phoE [b0241] or ompF [b0929] or ompN [b1377] or ompC [b2215]

155. L lysine transport via diffusion extracellular to periplasm
   L Lysine [extra_organism] <=> L Lysine [periplasm]
   Genes: phoE [b0241] or ompF [b0929] or ompN [b1377] or ompC [b2215]

156. L Lyxose transport via diffusion extracellular to periplasm
   L Lyxose [extra_organism] <=> L Lyxose [periplasm]
   Genes: phoE [b0241] or ompF [b0929] or ompN [b1377] or ompC [b2215]

157. L lactate transport via diffusion extracellular to periplasm
   L Lactate [extra_organism] <=> L Lactate [periplasm]
   Genes: phoE [b0241] or ompF [b0929] or ompN [b1377] or ompC [b2215]

158. D Malate transport via diffusion extracellular to periplasm
   D Malate [extra_organism] <=> D Malate [periplasm]
   Genes: ompN [b1377] or ompF [b0929] or ompC [b2215] or phoE [b0241]

159. Malate transport via diffusion extracellular to periplasm
   L Malate [extra_organism] <=> L Malate [periplasm]
   Genes: phoE [b0241] or ompF [b0929] or ompN [b1377] or ompC [b2215]

160. Mannose 6 phosphate transport via diffusion extracellular to periplasm
   D Mannose 6 phosphate [extra_organism] <=> D Mannose 6 phosphate [periplasm]
   Genes: phoE [b0241] or ompF [b0929] or ompN [b1377] or ompC [b2215]

161. 2 O alpha mannosyl D glycerate transport via diffusion extracellular to periplasm
   2 alpha D Mannosyl D glycerate [extra_organism] <=> 2 alpha D Mannosyl D glycerate [periplasm]
   Genes: phoE [b0241] or ompF [b0929] or ompN [b1377] or ompC [b2215]

162. D mannose transport via diffusion extracellular to periplasm
   D Mannose [extra_organism] <=> D Mannose [periplasm]
   Genes: phoE [b0241] or ompF [b0929] or ompN [b1377] or ompC [b2215]

163. melibiose transport via diffusion extracellular to periplasm
   Melibiose [extra_organism] <=> Melibiose [periplasm]
   Genes: phoE [b0241] or ompF [b0929] or ompN [b1377] or ompC [b2215]

164. D methionine transport via diffusion extracellular to periplasm
   D Methionine [extra_organism] <=> D Methionine [periplasm]
   Genes: ompN [b1377] or ompC [b2215] or phoE [b0241] or ompF [b0929]

165. L methionine S oxide diffusion extracellular
   L Methionine Sulfoxide [extra_organism] <=> L Methionine Sulfoxide [periplasm]
   Genes: phoE [b0241] or ompF [b0929] or ompN [b1377] or ompC [b2215]

166. L methionine R oxide diffusion extracellular
   L methionine R sulfoxide [extra_organism] <=> L methionine R sulfoxide [periplasm]
   Genes: phoE [b0241] or ompF [b0929] or ompN [b1377] or ompC [b2215]

167. L methionine transport via diffusion extracellular to periplasm
   L Methionine [extra_organism] <=> L Methionine [periplasm]
   Genes: phoE [b0241] or ompF [b0929] or ompN [b1377] or ompC [b2215]

168. magnesium Mg2 transport via diffusion extracellular to periplasm
   magnesium [extra_organism] <=> magnesium [periplasm]
   Genes: phoE [b0241] or ompF [b0929] or ompN [b1377] or ompC [b2215]

169. S methyl L methionine transport via diffusion extracellular to periplasm
   S Methyl L methionine [extra_organism] <=> S Methyl L methionine [periplasm]
   Genes: phoE [b0241] or ompF [b0929] or ompN [b1377] or ompC [b2215]

170. mannitol transport via diffusion extracellular to periplasm
   D Mannitol [extra_organism] <=> D Mannitol [periplasm]
   Genes: phoE [b0241] or ompF [b0929] or ompN [b1377] or ompC [b2215]

171. Manganese Mn2 transport via diffusion extracellular to periplasm
   Mn2 [extra_organism] <=> Mn2 [periplasm]
   Genes: phoE [b0241] or ompF [b0929] or ompN [b1377] or ompC [b2215]

172. molybdate transport via diffusion extracellular to periplasm
   Molybdate [extra_organism] <=> Molybdate [periplasm]
   Genes: phoE [b0241] or ompF [b0929] or ompN [b1377] or ompC [b2215]

173. methanesulfonate transport via diffusion extracellular to periplasm
   methanesulfonate [extra_organism] <=> methanesulfonate [periplasm]
   Genes: phoE [b0241] or ompF [b0929] or ompN [b1377] or ompC [b2215]

174. nitrious oxide transport via diffusion extracellular to periplasm
   Nitrous oxide [extra_organism] <=> Nitrous oxide [periplasm]
   Genes: phoE [b0241] or ompF [b0929] or ompN [b1377] or ompC [b2215]

175. Nicotinic acid transport via diffusion extracellular to periplasm
   Nicotinate [extra_organism] <=> Nicotinate [periplasm]
   Genes: phoE [b0241] or ompF [b0929] or ompN [b1377] or ompC [b2215]

176. sodium transport via diffusion extracellular to periplasm
   Sodium [extra_organism] <=> Sodium [periplasm]
   Genes: phoE [b0241] or ompF [b0929] or ompN [b1377] or ompC [b2215]

177. ammonia transport via diffusion extracellular to periplasm
   Ammonium [extra_organism] <=> Ammonium [periplasm]
   Genes: phoE [b0241] or ompF [b0929] or ompN [b1377] or ompC [b2215]

178. nickel transport via diffusion extracellular to periplasm
   nickel [extra_organism] <=> nickel [periplasm]
   Genes: phoE [b0241] or ompF [b0929] or ompN [b1377] or ompC [b2215]

179. NMN transport via diffusion extracellular to periplasm
   NMN [extra_organism] <=> NMN [periplasm]
   Genes: phoE [b0241] or ompF [b0929] or ompN [b1377] or ompC [b2215]

180. nitrite transport via diffusion extracellular to periplasm
   Nitrite [extra_organism] <=> Nitrite [periplasm]
   Genes: phoE [b0241] or ompF [b0929] or ompN [b1377] or ompC [b2215]

181. nitrate transport via diffusion extracellular to periplasm
   Nitrate [extra_organism] <=> Nitrate [periplasm]
   Genes: phoE [b0241] or ompF [b0929] or ompC [b2215] or ompN [b1377]

182. nitric oxide transport via diffusion extracellular to periplasm
   Nitric oxide NO [extra_organism] <=> Nitric oxide NO [periplasm]
   Genes: phoE [b0241] or ompF [b0929] or ompN [b1377] or ompC [b2215]

183. superoxide anion transport via diffusion extracellular to periplasm
   Superoxide anion [extra_organism] <=> Superoxide anion [periplasm]
   Genes: phoE [b0241] or ompF [b0929] or ompN [b1377] or ompC [b2215]

184. oxygen transport via diffusion extracellular to periplasm
   O2 [extra_organism] <=> O2 [periplasm]
   Genes: phoE [b0241] or ompF [b0929] or ompN [b1377] or ompC [b2215]

185. Octanoate transport via diffusion extracellular to periplasm
   octanoate n C80 [extra_organism] <=> octanoate n C80 [periplasm]
   Genes: phoE [b0241] or ompF [b0929] or ompN [b1377] or ompC [b2215]

186. ornithine transport via diffusion extracellular to periplasm
   Ornithine [extra_organism] <=> Ornithine [periplasm]
   Genes: phoE [b0241] or ompF [b0929] or ompN [b1377] or ompC [b2215]

187. Orotate transport via diffusion extracellular to periplasm
   Orotate [extra_organism] <=> Orotate [periplasm]
   Genes: ompN [b1377] or ompF [b0929] or phoE [b0241] or ompC [b2215]

188. phenethylacetaldehyde transport via diffusion extracellular to periplasm
   Phenylacetaldehyde [extra_organism] <=> Phenylacetaldehyde [periplasm]
   Genes: phoE [b0241] or ompF [b0929] or ompN [b1377] or ompC [b2215]

189. phenethylamine transport via diffusion extracellular to periplasm
   Phenethylamine [extra_organism] <=> Phenethylamine [periplasm]
   Genes: phoE [b0241] or ompF [b0929] or ompN [b1377] or ompC [b2215]

190. L phenylalanine transport via diffusion extracellular to periplasm
   L Phenylalanine [extra_organism] <=> L Phenylalanine [periplasm]
   Genes: phoE [b0241] or ompF [b0929] or ompN [b1377] or ompC [b2215]

191. phosphate transport via diffusion extracellular to periplasm
   Phosphate [extra_organism] <=> Phosphate [periplasm]
   Genes: phoE [b0241] or ompF [b0929] or ompN [b1377] or ompC [b2215]

192. Pantothenate transport via diffusion extracellular to periplasm
   R Pantothenate [extra_organism] <=> R Pantothenate [periplasm]
   Genes: phoE [b0241] or ompF [b0929] or ompN [b1377] or ompC [b2215]

193. propanal transport via diffusion extracellular to periplasm
   Propanal [extra_organism] <=> Propanal [periplasm]
   Genes: phoE [b0241] or ompF [b0929] or ompN [b1377] or ompC [b2215]

194. propionate transport via diffusion
   Propionate n C30 [extra_organism] <=> Propionate n C30 [periplasm]
   Genes: ompN [b1377] or ompF [b0929] or ompC [b2215] or phoE [b0241]

195. 3 phenylpropionate transport via diffusion extracellular to periplasm
   Phenylpropanoate [extra_organism] <=> Phenylpropanoate [periplasm]
   Genes: phoE [b0241] or ompF [b0929] or ompN [b1377] or ompC [b2215]

196. Phosphonate transport via diffusion extracellular to periplasm
   Phosphonate [extra_organism] <=> Phosphonate [periplasm]
   Genes: phoE [b0241] or ompF [b0929] or ompN [b1377] or ompC [b2215]

197. L Prolinylglycine transport via diffusion extracellular to periplasm
   L Prolinylglycine [extra_organism] <=> L Prolinylglycine [periplasm]
   Genes: phoE [b0241] or ompF [b0929] or ompN [b1377] or ompC [b2215]

198. L proline transport via diffusion extracellular to periplasm
   L Proline [extra_organism] <=> L Proline [periplasm]
   Genes: phoE [b0241] or ompF [b0929] or ompN [b1377] or ompC [b2215]

199. psicoselysine transporter via diffusion extracellular
   psicoselysine [extra_organism] <=> psicoselysine [periplasm]
   Genes: ompC [b2215] or ompN [b1377] or phoE [b0241] or ompF [b0929]

200. phospho L serine transport via diffusion extracellular to periplasm
   O Phospho L serine [extra_organism] <=> O Phospho L serine [periplasm]
   Genes: phoE [b0241] or ompF [b0929] or ompN [b1377] or ompC [b2215]

201. putrescine transport via diffusion extracellular to periplasm
   Putrescine [extra_organism] <=> Putrescine [periplasm]
   Genes: phoE [b0241] or ompF [b0929] or ompN [b1377] or ompC [b2215]

202. pyruvate transport via diffusion extracellular to periplasm
   Pyruvate [extra_organism] <=> Pyruvate [periplasm]
   Genes: phoE [b0241] or ompF [b0929] or ompN [b1377] or ompC [b2215]

203. Ribose 5 phosphate transport via diffusion extracellular to periplasm
   alpha D Ribose 5 phosphate [extra_organism] <=> alpha D Ribose 5 phosphate [periplasm]
   Genes: phoE [b0241] or ompF [b0929] or ompN [b1377] or ompC [b2215]

204. ribose transport via diffusion extracellular to periplasm
   D Ribose [extra_organism] <=> D Ribose [periplasm]
   Genes: phoE [b0241] or ompF [b0929] or ompN [b1377] or ompC [b2215]

205. L rhamnose transport via diffusion extracellular to periplasm
   L Rhamnose [extra_organism] <=> L Rhamnose [periplasm]
   Genes: phoE [b0241] or ompF [b0929] or ompN [b1377] or ompC [b2215]

206. D sorbitol transport via diffusion extracellular to periplasm
   D Sorbitol [extra_organism] <=> D Sorbitol [periplasm]
   Genes: phoE [b0241] or ompF [b0929] or ompN [b1377] or ompC [b2215]

207. L serine transport via diffusion extracellular to periplasm
   L Serine [extra_organism] <=> L Serine [periplasm]
   Genes: phoE [b0241] or ompF [b0929] or ompN [b1377] or ompC [b2215]

208. shikimate transport via diffusion extracellular to periplasm
   Shikimate [extra_organism] <=> Shikimate [periplasm]
   Genes: phoE [b0241] or ompF [b0929] or ompN [b1377] or ompC [b2215]

209. SO2 transport via diffusion extracellular to periplasm
   sulfur dioxide [extra_organism] <=> sulfur dioxide [periplasm]
   Genes: phoE [b0241] or ompF [b0929] or ompN [b1377] or ompC [b2215]

210. sulfite transport via diffusion extracellular to periplasm
   Sulfite [extra_organism] <=> Sulfite [periplasm]
   Genes: ompN [b1377] or ompC [b2215] or phoE [b0241] or ompF [b0929]

211. sulfate transport via diffusion extracellular to periplasm
   Sulfate [extra_organism] <=> Sulfate [periplasm]
   Genes: phoE [b0241] or ompF [b0929] or ompN [b1377] or ompC [b2215]

212. spermidine transport via diffusion extracellular to periplasm
   Spermidine [extra_organism] <=> Spermidine [periplasm]
   Genes: phoE [b0241] or ompF [b0929] or ompN [b1377] or ompC [b2215]

213. succinate transport via diffusion extracellular to periplasm
   Succinate [extra_organism] <=> Succinate [periplasm]
   Genes: phoE [b0241] or ompF [b0929] or ompN [b1377] or ompC [b2215]

214. sucrose transport transport via diffusion extracellular to periplasm
   Sucrose [extra_organism] <=> Sucrose [periplasm]
   Genes: phoE [b0241] or ompF [b0929] or ompN [b1377] or ompC [b2215]

215. sulfoaceate transport via diffusion extracellular to periplasm
   sulfoacetate [extra_organism] <=> sulfoacetate [periplasm]
   Genes: phoE [b0241] or ompF [b0929] or ompN [b1377] or ompC [b2215]

216. Tartrate transport via diffusion extracellular to periplasm
   L tartrate [extra_organism] <=> L tartrate [periplasm]
   Genes: phoE [b0241] or ompF [b0929] or ompN [b1377] or ompC [b2215]

217. taurine transport via diffusion extracellular to periplasm
   Taurine [extra_organism] <=> Taurine [periplasm]
   Genes: phoE [b0241] or ompF [b0929] or ompN [b1377] or ompC [b2215]

218. Thiocyanate transport via diffusion extracellular to periplasm
   Thiocyanate CNS [extra_organism] <=> Thiocyanate CNS [periplasm]
   Genes: phoE [b0241] or ompF [b0929] or ompN [b1377] or ompC [b2215]

219. thymidine transport via diffusion extracellular to periplasm
   Thymidine [extra_organism] <=> Thymidine [periplasm]
   Genes: phoE [b0241] or ompF [b0929] or ompN [b1377] or ompC [b2215]

220. Thiamine transport via diffusion extracellular to periplasm
   Thiamin [extra_organism] <=> Thiamin [periplasm]
   Genes: phoE [b0241] or ompF [b0929] or ompN [b1377] or ompC [b2215]

221. phospho L threonine transport via diffusion extracellular to periplasm
   L Threonine O 3 phosphate [extra_organism] <=> L Threonine O 3 phosphate [periplasm]
   Genes: phoE [b0241] or ompF [b0929] or ompN [b1377] or ompC [b2215]

222. L threonine transport via diffusion extracellular to periplasm
   L Threonine [extra_organism] <=> L Threonine [periplasm]
   Genes: phoE [b0241] or ompF [b0929] or ompN [b1377] or ompC [b2215]

223. thymine transport via diffusion extracellular to periplasm
   Thymine [extra_organism] <=> Thymine [periplasm]
   Genes: ompN [b1377] or ompC [b2215] or phoE [b0241] or ompF [b0929]

224. Trimethylamine N oxide transport via diffusion extracellular to periplasm
   Trimethylamine N oxide [extra_organism] <=> Trimethylamine N oxide [periplasm]
   Genes: phoE [b0241] or ompF [b0929] or ompN [b1377] or ompC [b2215]

225. Trimethylamine transport via diffusion extracellular to periplasm
   trimethylamine [extra_organism] <=> trimethylamine [periplasm]
   Genes: phoE [b0241] or ompF [b0929] or ompN [b1377] or ompC [b2215]

226. trehalose transport via diffusion extracellular to periplasm
   Trehalose [extra_organism] <=> Trehalose [periplasm]
   Genes: phoE [b0241] or ompF [b0929] or ompN [b1377] or ompC [b2215]

227. L tryptophan transport via diffusion extracellular to periplasm
   L Tryptophan [extra_organism] <=> L Tryptophan [periplasm]
   Genes: phoE [b0241] or ompF [b0929] or ompN [b1377] or ompC [b2215]

228. thiosulfate transport via diffusion extracellular to periplasm
   Thiosulfate [extra_organism] <=> Thiosulfate [periplasm]
   Genes: phoE [b0241] or ompF [b0929] or ompN [b1377] or ompC [b2215]

229. tungstate transport via diffusion extracellular to periplasm
   tungstate [extra_organism] <=> tungstate [periplasm]
   Genes: ompC [b2215] or ompN [b1377] or phoE [b0241] or ompF [b0929]

230. tyramine transport via diffusion extracellular to periplasm
   Tyramine [extra_organism] <=> Tyramine [periplasm]
   Genes: phoE [b0241] or ompF [b0929] or ompN [b1377] or ompC [b2215]

231. phopho L tyrosine transport via diffusion extracellular to periplasm
   Phosphotyrosine [extra_organism] <=> Phosphotyrosine [periplasm]
   Genes: phoE [b0241] or ompF [b0929] or ompN [b1377] or ompC [b2215]

232. L tyrosine transport via diffusion extracellular to periplasm
   L Tyrosine [extra_organism] <=> L Tyrosine [periplasm]
   Genes: phoE [b0241] or ompF [b0929] or ompN [b1377] or ompC [b2215]

233. UDP N acetyl D glucosamine transport via diffusion extracellular to periplasm
   UDP N acetyl D glucosamine [extra_organism] <=> UDP N acetyl D glucosamine [periplasm]
   Genes: phoE [b0241] or ompF [b0929] or ompN [b1377] or ompC [b2215]

234. UDP N acetyl D galactosamine transport via diffusion extracellular to periplasm
   UDP N acetyl D galactosamine [extra_organism] <=> UDP N acetyl D galactosamine [periplasm]
   Genes: phoE [b0241] or ompF [b0929] or ompN [b1377] or ompC [b2215]

235. UDPgalactose transport via diffusion extracellular to periplasm
   UDPgalactose [extra_organism] <=> UDPgalactose [periplasm]
   Genes: phoE [b0241] or ompF [b0929] or ompN [b1377] or ompC [b2215]

236. UDP D glucuronate transport via diffusion extracellular to periplasm
   UDP D glucuronate [extra_organism] <=> UDP D glucuronate [periplasm]
   Genes: phoE [b0241] or ompF [b0929] or ompN [b1377] or ompC [b2215]

237. UDPglucose transport via diffusion extracellular to periplasm
   UDPglucose [extra_organism] <=> UDPglucose [periplasm]
   Genes: phoE [b0241] or ompF [b0929] or ompN [b1377] or ompC [b2215]

238. UMP transport via diffusion extracellular to periplasm
   UMP [extra_organism] <=> UMP [periplasm]
   Genes: ompF [b0929] or ompN [b1377] or ompC [b2215] or phoE [b0241]

239. uracil transport via diffusion extracellular to periplasm
   Uracil [extra_organism] <=> Uracil [periplasm]
   Genes: phoE [b0241] or ompF [b0929] or ompN [b1377] or ompC [b2215]

240. Urea transport via diffusion extracellular to periplasm
   Urea [extra_organism] <=> Urea [periplasm]
   Genes: phoE [b0241] or ompF [b0929] or ompN [b1377] or ompC [b2215]

241. L valine transport via diffusion extracellular to periplasm
   L Valine [extra_organism] <=> L Valine [periplasm]
   Genes: phoE [b0241] or ompF [b0929] or ompN [b1377] or ompC [b2215]

242. xanthine transport via diffusion extracellular to periplasm
   Xanthine [extra_organism] <=> Xanthine [periplasm]
   Genes: phoE [b0241] or ompF [b0929] or ompN [b1377] or ompC [b2215]

243. XMP transport via diffusion extracellular to periplasm
   Xanthosine 5 phosphate [extra_organism] <=> Xanthosine 5 phosphate [periplasm]
   Genes: phoE [b0241] or ompF [b0929] or ompN [b1377] or ompC [b2215]

244. xanthosine transport via diffusion extracellular to periplasm
   Xanthosine [extra_organism] <=> Xanthosine [periplasm]
   Genes: phoE [b0241] or ompF [b0929] or ompN [b1377] or ompC [b2215]

245. L xylulose transport via diffusion extracellular to periplasm
   L Xylulose [extra_organism] <=> L Xylulose [periplasm]
   Genes: phoE [b0241] or ompF [b0929] or ompN [b1377] or ompC [b2215]

246. D xylose transport via diffusion extracellular to periplasm
   D Xylose [extra_organism] <=> D Xylose [periplasm]
   Genes: phoE [b0241] or ompF [b0929] or ompN [b1377] or ompC [b2215]

247. zinc Zn2 transport via diffusion extracellular to periplasm
   Zinc [extra_organism] <=> Zinc [periplasm]
   Genes: phoE [b0241] or ompF [b0929] or ompN [b1377] or ompC [b2215]